Caption: Structures and biosynthetic pathway of the main cannabinoids in Cannabis sativa (Aizpurua-Olaizola et al. ).
Paper: Semi-quantitative analysis of cannabinoids in hemp (Cannabis sativa L.) using gas chromatography coupled to mass spectrometry. Luca De Prato, et al. J Cannabis Res. 2022;4:51. PMC9503267, F1
Pathway figure: Semi-quantitative analysis of cannabinoids in hemp (Cannabis sativa L.) using gas chromatography coupled to mass spectrometry
